Capsule polysaccharide biosynthesis in Staphylococcus aureus (strain Mu50 / ATCC 700699)

Class: Capsule biogenesis

Member: Capsular polysaccharide biosynthesis protein CapA, gene capA (SAV2664), UniProt P63858
  Location: Cell membrane; Multi-pass membrane protein
  Function: Required for the biosynthesis of type 1 capsular polysaccharide.
